SynGO synapse annotation of Ppfia2
Organism: Rattus norvegicus
Type: Gene Ontology causal activity model
Rationale: - Postembedding immunogold EM of adult rat cerebral cortex was performed using 254.2 anti-liprin2-antibody. - Fig. 5C EM images show the expression of gold particles associated with the presynaptic membrane.. Experimental description: Rat hippocampal neuron cultures were prepared from hippocampi dissected from E18 rat embryos as described (Goslin and Banker, 1991).
Gene products: Ppfia2

Annotated activities:
1. activity of Ppfia2 [cell-based assay, electron microscopy, immunodetection assay: PMID 11931740]
   occurs in: presynaptic membrane (part of cerebral cortex) [PMID 11931740]